rbm42 (ZFIN:ZDB-GENE-040809-2)
GO-CAM causal activity model. Organism: Danio rerio.

Annotated activities:
- rbm42 acts causally upstream of or within lens development in camera-type eye [mutant phenotype: PMID 15716491]